# violacein synthase
KEGG ortholog K20090
Symbol: vioC
EC: 1.14.13.224

## Reactions catalysed
* Protodeoxyviolaceinic acid + Oxygen + NADPH + H+ <=> Deoxyviolaceinic acid + NADP+ + H2O (R11132)
* Protoviolaceinic acid + Oxygen + NADPH + H+ <=> Violaceinic acid + NADP+ + H2O (R11135)
* Protoviolaceinic acid + Oxygen + NADH + H+ <=> Violaceinic acid + NAD+ + H2O (R11373)
* Protodeoxyviolaceinic acid + Oxygen + NADH + H+ <=> Deoxyviolaceinic acid + NAD+ + H2O (R11374)

## Pathways
* Staurosporine biosynthesis (map00404)
* Metabolic pathways (map01100)
* Biosynthesis of secondary metabolites (map01110)
* Quorum sensing (map02024)

## Modules
* Violacein biosynthesis, tryptophan => violacein (M00808)

## Functional classification
* Enzymes > 1. Oxidoreductases > 1.14  Acting on paired donors, with incorporation or reduction of molecular oxygen > 1.14.13  With NADH or NADPH as one donor, and incorporation of one atom of oxygen into the other donor > 1.14.13.224  violacein synthase

## Cross-references
* COG: COG0654

## References
* Balibar CJ and Walsh CT. In vitro biosynthesis of violacein from L-tryptophan by the enzymes VioA-E from Chromobacterium violaceum. Biochemistry 45:15444-57 (2006) doi:10.1021/bi061998z
